Organism: Homo sapiens
Source: miRTarBase
Content: experimentally tested microRNA to target interactions; genes are those of the organism named

Weak evidence from HITS-CLIP, PMID 19536157 (1):
- NUP50 (nucleoporin 50)

Weak evidence from HITS-CLIP, PMID 21572407 (1):
- STAM (signal transducing adaptor molecule)

Weak evidence from HITS-CLIP, PMID 23313552 (4):
- CHD9 (chromodomain helicase DNA binding protein 9)
- EEIG2 (EEIG family member 2)
- RNF115 (ring finger protein 115)
- SRSF2 (serine and arginine rich splicing factor 2)

Weak evidence from HITS-CLIP, PMID 23824327 (1):
SNRNP48

Weak evidence from HITS-CLIP, PMID 27418678 (2):
- PARN (poly(A)-specific ribonuclease)
- LHFPL6 (LHFPL tetraspan subfamily member 6)

Weak evidence from PAR-CLIP, PMID 20371350 (6):
BACH1, LLPH, PCDH11X, SUPT16H, TUBD1, ZNF322P1

Weak evidence from PAR-CLIP, PMID 21572407 (11):
TVP23C, TXLNG, BAG4, SMARCE1, CLIP1, SRSF11, EIF1AX, UBXN2B, PCDH11Y, CBX5, USP38

Weak evidence from PAR-CLIP, PMID 22012620 (4):
DDAH1 SPA17 SRPK1 NUDT21

Weak evidence from PAR-CLIP, PMID 22100165 (1):
TBX18

Weak evidence from PAR-CLIP, PMID 23446348 (7):
CREBRF, COIL, E2F7, ZNF805, ZNF512B, NUP54, MGAT4A

Weak evidence from PAR-CLIP, PMID 23592263 (9):
- PPP1R15B (protein phosphatase 1 regulatory subunit 15B)
- PTPRJ (protein tyrosine phosphatase receptor type J)
- EFHD2 (EF-hand domain family member D2)
- GOLGA8B (golgin A8 family member B)
- RAB30 (RAB30, member RAS oncogene family)
- MDFIC (MyoD family inhibitor domain containing)
- ARL5B (ARF like GTPase 5B)
- SLC16A1 (solute carrier family 16 member 1)
- RPUSD2 (RNA pseudouridine synthase domain containing 2)

Weak evidence from PAR-CLIP, PMID 24398324 (2):
- KPNA5 (karyopherin subunit alpha 5)
- ZCCHC3 (zinc finger CCHC-type containing 3)

microRNA: hsa-miR-376a-2-5p
